Enzyme: Transferred to 1.14.21.3
EC 1.1.3.34
Class: Oxidoreductases > Acting on the CH-OH group of donors > With oxygen as acceptor

## Comment
* Transferred entry: berbamunine synthase. Now EC 1.14.21.3, berbamunine synthase

## History
* EC 1.1.3.34 created 1999, deleted 2002
